6-(N-(7-nitro-2,1,3-benzoxadiazol-4-yl)amino)hexanoyl-glucosylceramide
Homo sapiens, Comparative Toxicogenomics Database, MeSH C095088

Interactions in context:
- ABCB1 protein results in increased transport of 6-(N-(7-nitro-2,1,3-benzoxadiazol-4-yl)amino)hexanoyl-glucosylceramide (PMID 21436125)
